Organism: Homo sapiens

Complexes listed under this subunit:
- [this subunit] x4 [PDB; PDB:4p13, PDB:1egd, PDB:1egc, PDB:8sgp, PDB:1ege]

Subunit: ACADM